Cisplatin (part 4 of 8)
Rattus norvegicus, Comparative Toxicogenomics Database, MeSH D002945

- Cisplatin results in increased expression of and results in increased secretion of TNF protein (PMID 28902463)
- cyclo(Trp-Asp-Pro-Val-Leu) inhibits the reaction [Cisplatin results in increased expression of TNF] (PMID 24632086)
- Eicosanoids analog inhibits the reaction [Cisplatin results in increased expression of TNF mRNA] (PMID 23603837)
- Eicosanoids analog inhibits the reaction [Cisplatin results in increased expression of TNF protein] (PMID 23603837)
- fisetin inhibits the reaction [Cisplatin results in increased expression of TNF protein] (PMID 25184746)
- Grape Seed Proanthocyanidins inhibits the reaction [Cisplatin results in increased expression of TNF protein] (PMID 28371137)
- montelukast inhibits the reaction [Cisplatin results in increased expression of and results in increased secretion of TNF protein] (PMID 28902463)
- naringin inhibits the reaction [Cisplatin results in increased expression of TNF mRNA] (PMID 26120027, 26612654)
- naringin inhibits the reaction [Cisplatin results in increased expression of TNF protein] (PMID 26120027, 26612654)
- Omeprazole inhibits the reaction [Cisplatin results in increased expression of TNF protein] (PMID 30452898, 32418911)
- Ondansetron inhibits the reaction [Cisplatin results in increased expression of TNF protein] (PMID 38437957)
- picolinic acid inhibits the reaction [Cisplatin results in increased expression of TNF protein] (PMID 20817559)
- Pioglitazone inhibits the reaction [Cisplatin results in increased expression of TNF mRNA] (PMID 22989705)
- Plant Extracts inhibits the reaction [Cisplatin results in increased expression of TNF mRNA] (PMID 25640527)
- Plant Extracts inhibits the reaction [Cisplatin results in increased expression of TNF protein] (PMID 25640527)
- propargylglycine inhibits the reaction [Cisplatin results in increased expression of TNF protein] (PMID 20656754)
- Resveratrol inhibits the reaction [Cisplatin results in increased expression of TNF protein] (PMID 33587916)
- rhoifolin inhibits the reaction [Cisplatin results in increased expression of TNF protein] (PMID 37915485)
- Rivaroxaban inhibits the reaction [Cisplatin results in increased expression of TNF protein] (PMID 36122812)
- Roflumilast inhibits the reaction [Cisplatin results in increased expression of TNF protein] (PMID 33757793)
- Rosiglitazone inhibits the reaction [Cisplatin results in increased expression of TNF protein] (PMID 19356226)
- Rutin inhibits the reaction [Cisplatin results in increased expression of TNF protein] (PMID 21605616)
- Silymarin inhibits the reaction [Cisplatin results in increased expression of TNF protein] (PMID 27616468)
- sinapinic acid inhibits the reaction [Cisplatin results in increased expression of TNF protein] (PMID 32742113)
- Tadalafil inhibits the reaction [Cisplatin results in increased expression of TNF protein] (PMID 32621855)
- tangeretin inhibits the reaction [Cisplatin results in increased expression of TNF protein] (PMID 27616468)
- theaflavin inhibits the reaction [Cisplatin results in increased expression of TNF protein] (PMID 39978533)
- tranilast inhibits the reaction [Cisplatin results in increased expression of TNF protein] (PMID 34047436)
- Ursolic Acid inhibits the reaction [Cisplatin results in increased expression of TNF protein] (PMID 34569348)
- vanillin inhibits the reaction [Cisplatin results in increased expression of TNF protein] (PMID 29216766)
- wogonin inhibits the reaction [Cisplatin results in increased expression of TNF protein] (PMID 31103702)
- zinc protoporphyrin inhibits the reaction [Tadalafil inhibits the reaction [Cisplatin results in increased expression of TNF protein]] (PMID 32621855)
- tranilast inhibits the reaction [Cisplatin results in increased expression of TNFSF10 protein] (PMID 34047436)
- Acetylcarnitine inhibits the reaction [Cisplatin results in increased expression of TNNI3 protein] (PMID 21034734)
- Silymarin inhibits the reaction [Cisplatin results in increased expression of TNNI3 protein] (PMID 21034734)
- Thioctic Acid inhibits the reaction [Cisplatin results in increased expression of TNNI3 protein] (PMID 21034734)
- Cisplatin results in increased expression of and results in increased phosphorylation of and results in increased activity of TP53 protein (PMID 15315938)
- Cisplatin results in increased expression of and results in increased phosphorylation of TP53 protein (PMID 35842499)
- Cisplatin results in increased phosphorylation of and results in increased stability of TP53 protein (PMID 18310471)
- [epigallocatechin gallate co-treated with coenzyme Q10] inhibits the reaction [Cisplatin results in increased phosphorylation of TP53 protein] (PMID 33393703)
- er-xian decoction inhibits the reaction [Cisplatin results in increased expression of TP53 protein] (PMID 36567042)
- Estradiol inhibits the reaction [Cisplatin results in increased expression of TP53 protein] (PMID 36567042)
- fisetin inhibits the reaction [Cisplatin results in increased expression of TP53 protein] (PMID 25184746)
- formononetin inhibits the reaction [Cisplatin results in increased expression of TP53 protein] (PMID 28414026)
- Lithium Chloride inhibits the reaction [Cisplatin results in increased expression of TP53 protein] (PMID 39608515)
- Lovastatin inhibits the reaction [Cisplatin results in increased expression of TP53 protein modified form] (PMID 26739623)
- naringin inhibits the reaction [Cisplatin results in increased expression of TP53 mRNA] (PMID 26120027, 26612654)
- pifithrin inhibits the reaction [Cisplatin results in increased activity of TP53 protein] (PMID 15315938)
- pifithrin inhibits the reaction [TP53 protein results in increased susceptibility to Cisplatin] (PMID 15315938)
- Plant Extracts inhibits the reaction [Cisplatin results in increased expression of TP53 mRNA] (PMID 25640527)
- Pravastatin inhibits the reaction [Cisplatin results in increased expression of TP53 protein] (PMID 20650967)
- theaflavin inhibits the reaction [Cisplatin results in increased acetylation of TP53 protein] (PMID 39978533)
- TP53 protein results in increased susceptibility to Cisplatin (PMID 15315938)
- Venlafaxine Hydrochloride inhibits the reaction [Cisplatin results in increased expression of TP53 protein] (PMID 29852128)
- Resveratrol inhibits the reaction [Cisplatin results in decreased expression of TSHB protein] (PMID 33587916)
- ursodoxicoltaurine inhibits the reaction [Cisplatin results in increased expression of UGGT1 mRNA] (PMID 33631298)
- ursodoxicoltaurine inhibits the reaction [Cisplatin results in increased expression of UGGT1 protein] (PMID 33631298)
- 3-methyladenine inhibits the reaction [Berberine inhibits the reaction [Cisplatin results in decreased phosphorylation of ULK1 protein]] (PMID 39645019)
- Berberine inhibits the reaction [Cisplatin results in decreased phosphorylation of ULK1 protein] (PMID 39645019)
- Rivaroxaban inhibits the reaction [Cisplatin results in increased expression of VCAM1 protein] (PMID 36122812)
- Cisplatin promotes the reaction [VDAC1 protein binds to VDAC1 protein] (PMID 20937774)
- Selenium inhibits the reaction [Cisplatin results in increased expression of VIM protein] (PMID 16837816)
- isoliquiritigenin inhibits the reaction [Cisplatin results in increased expression of XBP1 mRNA] (PMID 37561086)
- Plant Extracts inhibits the reaction [Cisplatin results in increased expression of XDH protein] (PMID 25640527)

Effects on cell and tissue processes:
- Cisplatin affects acetylcholine metabolic process, in CA3 Region, Hippocampal (PMID 38437957)
- [Cisplatin affects acetylcholine metabolic process] which results in decreased abundance of Acetylcholine, in CA3 Region, Hippocampal (PMID 38437957)
- Ondansetron inhibits the reaction [[Cisplatin affects acetylcholine metabolic process] which results in decreased abundance of Acetylcholine], in CA3 Region, Hippocampal (PMID 38437957)
- Cisplatin results in increased acid phosphatase activity, in Liver (PMID 33832332)
- thymoquinone inhibits the reaction [Cisplatin results in increased acid phosphatase activity], in Liver (PMID 33832332)
- Cisplatin results in increased activation of protein kinase activity, in Kidney Tubules, Proximal, Epithelial Cells, Cell Line (PMID 29476062)
- [Cisplatin results in increased activation of protein kinase activity] which results in increased AMP-activated protein kinase activity, in Kidney Tubules, Proximal, Epithelial Cells, Cell Line (PMID 29476062)
- trichostatin A promotes the reaction [Cisplatin results in increased activation of protein kinase activity], in Kidney Tubules, Proximal, Epithelial Cells, Cell Line (PMID 29476062)
- trichostatin A promotes the reaction [[Cisplatin results in increased activation of protein kinase activity] which results in increased AMP-activated protein kinase activity], in Kidney Tubules, Proximal, Epithelial Cells, Cell Line (PMID 29476062)
- Cisplatin results in decreased alkaline phosphatase activity, in Testis (PMID 36122812)
- Cisplatin results in decreased alkaline phosphatase activity, in Liver (PMID 33832332)
- Cisplatin results in increased alkaline phosphatase activity, in Serum (PMID 33393703)
- [epigallocatechin gallate co-treated with coenzyme Q10] inhibits the reaction [Cisplatin results in increased alkaline phosphatase activity], in Serum (PMID 33393703)
- Rivaroxaban inhibits the reaction [Cisplatin results in decreased alkaline phosphatase activity], in Testis (PMID 36122812)
- thymoquinone inhibits the reaction [Cisplatin results in decreased alkaline phosphatase activity], in Liver (PMID 33832332)
- Cisplatin affects amino acid metabolic process, in Serum (PMID 39182635)
- [Cisplatin affects amino acid metabolic process] which results in decreased abundance of Alanine, in Serum (PMID 39182635)
- [Cisplatin affects amino acid metabolic process] which results in decreased abundance of alpha-aminobutyric acid, in Serum (PMID 39182635)
- [Cisplatin affects amino acid metabolic process] which results in decreased abundance of Asparagine, in Serum (PMID 39182635)
- [Cisplatin affects amino acid metabolic process] which results in decreased abundance of Citrulline, in Serum (PMID 39182635)
- [Cisplatin affects amino acid metabolic process] which results in decreased abundance of Glutamine, in Serum (PMID 39182635)
- [Cisplatin affects amino acid metabolic process] which results in decreased abundance of Glycine, in Serum (PMID 39182635)
- [Cisplatin affects amino acid metabolic process] which results in decreased abundance of Proline, in Serum (PMID 39182635)
- [Cisplatin affects amino acid metabolic process] which results in decreased abundance of Threonine, in Serum (PMID 39182635)
- [Cisplatin affects amino acid metabolic process] which results in decreased abundance of Tyrosine, in Serum (PMID 39182635)
- [Cisplatin affects amino acid metabolic process] which results in increased abundance of 1-methylhistidine, in Serum (PMID 39182635)
- [Cisplatin affects amino acid metabolic process] which results in increased abundance of aceglutamide, in Serum (PMID 39182635)
- [Cisplatin affects amino acid metabolic process] which results in increased abundance of Histidine, in Serum (PMID 39182635)
- [Cisplatin affects amino acid metabolic process] which results in increased abundance of homocitrulline, in Serum (PMID 39182635)
- [Cisplatin affects amino acid metabolic process] which results in increased abundance of N-acetylserine, in Serum (PMID 39182635)
- [Cisplatin affects amino acid metabolic process] which results in increased abundance of pipecolic acid, in Serum (PMID 39182635)
- Cisplatin results in increased apoptotic chromosome condensation, in Hepatocytes (PMID 33393703, 33832332)
- Cisplatin results in increased apoptotic chromosome condensation, in Kidney (PMID 39645019)
- [epigallocatechin gallate co-treated with coenzyme Q10] inhibits the reaction [Cisplatin results in increased apoptotic chromosome condensation], in Hepatocytes (PMID 33393703)
- thymoquinone inhibits the reaction [Cisplatin results in increased apoptotic chromosome condensation], in Hepatocytes (PMID 33832332)
- acetovanillone inhibits the reaction [Cisplatin results in increased apoptotic DNA fragmentation], in Heart, Mitochondria (PMID 24291008)
- Cisplatin results in increased apoptotic DNA fragmentation, in Heart, Mitochondria (PMID 24291008)
- Chloroquine inhibits the reaction [trichostatin A inhibits the reaction [Cisplatin results in increased apoptotic nuclear changes]], in Kidney Tubules, Proximal, Epithelial Cells, Cell Line (PMID 29476062)
- Cisplatin results in increased apoptotic nuclear changes, in Kidney Tubules, Proximal, Epithelial Cells, Cell Line (PMID 29476062)
- trichostatin A inhibits the reaction [Cisplatin results in increased apoptotic nuclear changes], in Kidney Tubules, Proximal, Epithelial Cells, Cell Line (PMID 29476062)
- Cisplatin results in increased apoptotic process, in Kidney Tubules, Proximal, Cell Line (PMID 18310471)
- Cisplatin results in increased apoptotic process, in Kidney Tubules, Cell Line (PMID 32418911)
- Cisplatin results in increased apoptotic process, in Neurons, Cell Line, Tumor (PMID 23103224)
- Cisplatin results in increased apoptotic process, in Kidney (PMID 23603837, 39102946)
- Cisplatin results in increased apoptotic process, in Kidney Glomerulus (PMID 29852128)
- Cisplatin results in increased apoptotic process, in Kidney Tubules (PMID 29852128)
- Cisplatin results in increased apoptotic process, in Hair Cells, Auditory, Outer (PMID 33631298)
- Cisplatin results in increased apoptotic process, in Liver, Cell Nucleus (PMID 33393703)
- Cisplatin results in increased apoptotic process, in Kidney, Cell Line (PMID 36372261)
- Cisplatin results in increased apoptotic process, in Testis (PMID 36122812)
- Cisplatin results in increased apoptotic process, in Kidney Tubules, Epithelial Cells (PMID 37102204)
- Cisplatin results in increased apoptotic process, in Granulosa Cells (PMID 36567042)
- Cisplatin results in increased apoptotic process, in Theca Cells (PMID 36567042)
- [CTNNA1 protein affects the susceptibility to Cisplatin] which results in increased apoptotic process, in Kidney, Epithelial Cells, Cell Line (PMID 27989596)
- Eicosanoids analog inhibits the reaction [Cisplatin results in increased apoptotic process], in Kidney (PMID 23603837)
- [epigallocatechin gallate co-treated with coenzyme Q10] inhibits the reaction [Cisplatin results in increased apoptotic process], in Liver, Cell Nucleus (PMID 33393703)
- er-xian decoction inhibits the reaction [Cisplatin results in increased apoptotic process], in Granulosa Cells (PMID 36567042)
- er-xian decoction inhibits the reaction [Cisplatin results in increased apoptotic process], in Theca Cells (PMID 36567042)
- Estradiol inhibits the reaction [Cisplatin results in increased apoptotic process], in Granulosa Cells (PMID 36567042)
- Estradiol inhibits the reaction [Cisplatin results in increased apoptotic process], in Theca Cells (PMID 36567042)
- Omeprazole inhibits the reaction [Cisplatin results in increased apoptotic process], in Kidney Tubules, Cell Line (PMID 32418911)
- OS9 protein affects the reaction [Cisplatin results in increased apoptotic process], in Hair Cells, Auditory, Outer (PMID 33631298)
- [pifithrin results in decreased activity of TP53 protein] inhibits the reaction [Cisplatin results in increased apoptotic process], in Kidney Tubules, Proximal, Cell Line (PMID 18310471)
- ursodoxicoltaurine affects the reaction [OS9 protein affects the reaction [Cisplatin results in increased apoptotic process]], in Hair Cells, Auditory, Outer (PMID 33631298)
- ursodoxicoltaurine inhibits the reaction [Cisplatin results in increased apoptotic process], in Hair Cells, Auditory, Outer (PMID 33631298)
- Venlafaxine Hydrochloride inhibits the reaction [Cisplatin results in increased apoptotic process], in Kidney Tubules (PMID 29852128)
- Cisplatin results in decreased ATP biosynthetic process, in Kidney, Epithelial Cells, Cell Line (PMID 27989596)
- Cisplatin results in decreased ATP biosynthetic process, in Liver (PMID 17604343)
- CTNNA1 protein affects the reaction [Cisplatin results in decreased ATP biosynthetic process], in Kidney, Epithelial Cells, Cell Line (PMID 27989596)
- FSCN2 protein inhibits the reaction [Cisplatin results in decreased ATP biosynthetic process], in Kidney, Epithelial Cells, Cell Line (PMID 27989596)
- Cisplatin affects ATP metabolic process, in Ovary (PMID 36567042)
- [Cisplatin affects ATP metabolic process] which results in decreased abundance of Adenosine Triphosphate, in Ovary (PMID 36567042)
- er-xian decoction inhibits the reaction [[Cisplatin affects ATP metabolic process] which results in decreased abundance of Adenosine Triphosphate], in Ovary (PMID 36567042)
- Estradiol inhibits the reaction [[Cisplatin affects ATP metabolic process] which results in decreased abundance of Adenosine Triphosphate], in Ovary (PMID 36567042)
- Cisplatin results in decreased axon extension, in Embryo, Mammalian, Ganglia, Spinal, Neurons, Cells, Cultured (PMID 18809400)
- FXN affects the reaction [Thioctic Acid inhibits the reaction [Cisplatin results in decreased axon extension]], in Embryo, Mammalian, Ganglia, Spinal, Neurons, Cells, Cultured (PMID 18809400)
- Thioctic Acid inhibits the reaction [Cisplatin results in decreased axon extension], in Embryo, Mammalian, Ganglia, Spinal, Neurons, Cells, Cultured (PMID 18809400)
- 6-methoxyflavone inhibits the reaction [[Cisplatin affects mechanosensory behavior] which results in increased behavioral response to pain], in Foot (PMID 28962077)
- 6-methoxyflavone inhibits the reaction [Cisplatin results in increased behavioral response to pain], in Foot (PMID 28962077)
- [Cisplatin affects mechanosensory behavior] which results in increased behavioral response to pain, in Foot (PMID 28962077)
- Cisplatin results in increased behavioral response to pain, in Foot (PMID 28962077)
- Gabapentin inhibits the reaction [[Cisplatin affects mechanosensory behavior] which results in increased behavioral response to pain], in Foot (PMID 28962077)
- Gabapentin inhibits the reaction [Cisplatin results in increased behavioral response to pain], in Foot (PMID 28962077)
- [Roflumilast co-treated with Cisplatin] results in increased cAMP-dependent protein kinase activity, in Testis (PMID 33757793)
- Cisplatin affects cAMP metabolic process, in Testis (PMID 33757793)
- [Cisplatin affects cAMP metabolic process] which results in increased abundance of Cyclic AMP, in Testis (PMID 33757793)
- Roflumilast promotes the reaction [[Cisplatin affects cAMP metabolic process] which results in increased abundance of Cyclic AMP], in Testis (PMID 33757793)
- Cisplatin affects carbohydrate metabolic process, in Serum (PMID 39182635)
- [Cisplatin affects carbohydrate metabolic process] which results in increased abundance of beta-glucono-1,5-lactone, in Serum (PMID 39182635)
- [Cisplatin affects carbohydrate metabolic process] which results in increased abundance of erythronic acid, in Serum (PMID 39182635)
- [Cisplatin affects carbohydrate metabolic process] which results in increased abundance of galactonic acid, in Serum (PMID 39182635)
- [Cisplatin affects carbohydrate metabolic process] which results in increased abundance of Glucose, in Serum (PMID 39182635)
- [Cisplatin affects carbohydrate metabolic process] which results in increased abundance of glyceric acid, in Serum (PMID 39182635)
- [Cisplatin affects carbohydrate metabolic process] which results in increased abundance of N-Acetylneuraminic Acid, in Serum (PMID 39182635)
- [Cisplatin affects carbohydrate metabolic process] which results in increased abundance of Rhamnose, in Serum (PMID 39182635)
- [Cisplatin affects carbohydrate metabolic process] which results in increased abundance of threonic acid, in Serum (PMID 39182635)
- Cisplatin results in decreased cardiolipin biosynthetic process, in Liver, Mitochondria (PMID 17604343)
- Cisplatin affects carnitine metabolic process, in Serum (PMID 35788046, 39182635)
- [Cisplatin affects carnitine metabolic process] which results in decreased abundance of 3-hydroxyisovalerylcarnitine, in Serum (PMID 39182635)
- [Cisplatin affects carnitine metabolic process] which results in decreased abundance of 3-methylbutyrylcarnitine, in Serum (PMID 39182635)
- [Cisplatin affects carnitine metabolic process] which results in decreased abundance of Acetylcarnitine, in Serum (PMID 39182635)
- [Cisplatin affects carnitine metabolic process] which results in decreased abundance of butyrylcarnitine, in Serum (PMID 39182635)
- [Cisplatin affects carnitine metabolic process] which results in decreased abundance of Carnitine, in Serum (PMID 35788046, 39182635)
- [Cisplatin affects carnitine metabolic process] which results in decreased abundance of decanoylcarnitine, in Serum (PMID 39182635)
- [Cisplatin affects carnitine metabolic process] which results in decreased abundance of hexanoylcarnitine, in Serum (PMID 39182635)
- [Cisplatin affects carnitine metabolic process] which results in decreased abundance of lauroylcarnitine, in Serum (PMID 39182635)
- [Cisplatin affects carnitine metabolic process] which results in decreased abundance of myristoylcarnitine, in Serum (PMID 39182635)
- [Cisplatin affects carnitine metabolic process] which results in decreased abundance of octanoylcarnitine, in Serum (PMID 39182635)
- [Cisplatin affects carnitine metabolic process] which results in decreased abundance of Palmitoylcarnitine, in Serum (PMID 39182635)
- [Cisplatin affects carnitine metabolic process] which results in decreased abundance of propionylcarnitine, in Serum (PMID 39182635)
- Cisplatin affects carnitine transport, in Urine (PMID 35788046)
- [Cisplatin affects carnitine transport] which results in increased export of Carnitine, in Urine (PMID 35788046)
- Cisplatin results in decreased catalase activity, in Kidney (PMID 39978533)
- [Cisplatin results in decreased catalase activity] which results in decreased activity of CAT protein, in Kidney (PMID 39978533)
- theaflavin inhibits the reaction [[Cisplatin results in decreased catalase activity] which results in decreased activity of CAT protein], in Kidney (PMID 39978533)
- Cisplatin results in increased cell death, in Cochlea, Hair Cells, Auditory (PMID 8921280)
- Cisplatin results in increased cell death, in Cochlea, Neurons (PMID 8921280)
- Cisplatin results in increased cell death, in Kidney, Cells (PMID 27543423)
- Cisplatin results in increased cell death, in Hair Cells, Auditory, Outer (PMID 31220555)
- Decitabine promotes the reaction [Cisplatin results in increased cell death], in Kidney, Cells (PMID 27543423)
- Lithium Chloride inhibits the reaction [Cisplatin results in increased cell death], in Hair Cells, Auditory, Outer (PMID 31220555)
- Cisplatin results in decreased cell growth (PMID 29852128)
- Venlafaxine Hydrochloride inhibits the reaction [Cisplatin results in decreased cell growth] (PMID 29852128)
- 2-tert-butylhydroquinone inhibits the reaction [Cisplatin results in decreased cell population proliferation], in Seminiferous Tubules, Germ Cells (PMID 32565124)
- 2-tert-butylhydroquinone inhibits the reaction [Cisplatin results in decreased cell population proliferation], in Leydig Cells (PMID 32565124)
- Cisplatin results in decreased cell population proliferation, in Kidney, Cells (PMID 27543423)
- Cisplatin results in decreased cell population proliferation, in Seminiferous Tubules, Germ Cells (PMID 32565124)
- Cisplatin results in decreased cell population proliferation, in Leydig Cells (PMID 32565124)
- Cisplatin results in decreased cell population proliferation, in Testis (PMID 34047436)
- Cisplatin results in increased cell population proliferation, in Kidney Tubules (PMID 2680578)
- Cisplatin results in increased cell population proliferation, in Testis, Leydig Cells (PMID 36122812)
- Decitabine promotes the reaction [Cisplatin results in decreased cell population proliferation], in Kidney, Cells (PMID 27543423)
- Rivaroxaban inhibits the reaction [Cisplatin results in increased cell population proliferation], in Testis, Leydig Cells (PMID 36122812)
- tranilast inhibits the reaction [Cisplatin results in decreased cell population proliferation], in Testis (PMID 34047436)
- Cisplatin results in increased cellular lipid catabolic process, in Kidney Cortex (PMID 24239945)
- Cisplatin affects the reaction [AM1172 results in decreased cellular metabolic process], in Neuroglia, Cell Line, Tumor (PMID 39828184)
- Cisplatin results in decreased cellular metabolic process, in Kidney Tubules, Cell Line (PMID 32418911)
- Cisplatin results in decreased cellular metabolic process, in Spermatozoa (PMID 34047436)
- Cisplatin results in decreased cellular metabolic process, in Kidney Tubules, Proximal, Epithelial Cells, Cell Line (PMID 29298499)
- Omeprazole inhibits the reaction [Cisplatin results in decreased cellular metabolic process], in Kidney Tubules, Cell Line (PMID 32418911)
- tranilast inhibits the reaction [Cisplatin results in decreased cellular metabolic process], in Spermatozoa (PMID 34047436)
- Cisplatin results in increased cellular response to cisplatin, in PC12 Cells (PMID 23434506)
- coenzyme Q10 inhibits the reaction [Cisplatin results in increased cellular response to cisplatin], in PC12 Cells (PMID 23434506)
- Cisplatin results in increased cellular response to DNA damage stimulus, in PC12 Cells (PMID 23434506)
- Cisplatin results in increased cellular response to DNA damage stimulus, in Kidney (PMID 26612654)
- Cisplatin results in increased cellular response to DNA damage stimulus, in Liver, Mitochondria (PMID 33393703)
- [Cisplatin results in increased cellular response to DNA damage stimulus] which results in increased abundance of 8-Hydroxy-2'-Deoxyguanosine, in Liver, Mitochondria (PMID 33393703)
- coenzyme Q10 inhibits the reaction [Cisplatin results in increased cellular response to DNA damage stimulus], in PC12 Cells (PMID 23434506)
- [epigallocatechin gallate co-treated with coenzyme Q10] inhibits the reaction [[Cisplatin results in increased cellular response to DNA damage stimulus] which results in increased abundance of 8-Hydroxy-2'-Deoxyguanosine], in Liver, Mitochondria (PMID 33393703)
- naringin inhibits the reaction [Cisplatin results in increased cellular response to DNA damage stimulus], in Kidney (PMID 26612654)
- Cisplatin affects cellular senescence, in Kidney, Cell Line (PMID 36372261)
- Sodium Acetate inhibits the reaction [Cisplatin affects cellular senescence], in Kidney, Cell Line (PMID 36372261)
- Cisplatin affects cholesterol metabolic process, in Blood (PMID 32860823)
- Cisplatin affects cholesterol metabolic process, in Serum (PMID 33832332)
- [Cisplatin affects cholesterol metabolic process] which results in increased abundance of Cholesterol, in Blood (PMID 32860823)
- [Cisplatin affects cholesterol metabolic process] which results in increased abundance of Cholesterol, in Serum (PMID 33832332)
- diphenyldiselenide inhibits the reaction [[Cisplatin affects cholesterol metabolic process] which results in increased abundance of Cholesterol], in Blood (PMID 32860823)
- ebselen inhibits the reaction [[Cisplatin affects cholesterol metabolic process] which results in increased abundance of Cholesterol], in Blood (PMID 32860823)
- thymoquinone inhibits the reaction [[Cisplatin affects cholesterol metabolic process] which results in increased abundance of Cholesterol], in Serum (PMID 33832332)
- 5-aminoisoquinoline inhibits the reaction [Cisplatin results in increased collagen fibril organization], in Kidney (PMID 29599129)
- 6-chloro-2,3,4,9-tetrahydro-1H-carbazole-1-carboxamide inhibits the reaction [betanin inhibits the reaction [Cisplatin results in increased collagen fibril organization]], in Liver (PMID 33661552)
- betanin inhibits the reaction [Cisplatin results in increased collagen fibril organization], in Liver (PMID 33661552)
- Cisplatin results in increased collagen fibril organization, in Liver (PMID 32259551, 33661552)
- Cisplatin results in increased collagen fibril organization, in Kidney (PMID 29599129)
- crocin inhibits the reaction [Cisplatin results in increased collagen fibril organization], in Liver (PMID 32259551)
- Cisplatin results in decreased copper ion homeostasis, in Kidney (PMID 25382014)
- [Cisplatin results in decreased copper ion homeostasis] which results in decreased abundance of Copper, in Kidney (PMID 25382014)
- coenzyme Q10 inhibits the reaction [Cisplatin results in decreased copper ion homeostasis], in Kidney (PMID 25382014)
- coenzyme Q10 inhibits the reaction [[Cisplatin results in decreased copper ion homeostasis] which results in decreased abundance of Copper], in Kidney (PMID 25382014)
- [epigallocatechin gallate co-treated with coenzyme Q10] inhibits the reaction [Cisplatin results in decreased copper ion homeostasis], in Kidney (PMID 25382014)
- [epigallocatechin gallate co-treated with coenzyme Q10] inhibits the reaction [[Cisplatin results in decreased copper ion homeostasis] which results in decreased abundance of Copper], in Kidney (PMID 25382014)
- epigallocatechin gallate inhibits the reaction [Cisplatin results in decreased copper ion homeostasis], in Kidney (PMID 25382014)
- epigallocatechin gallate inhibits the reaction [[Cisplatin results in decreased copper ion homeostasis] which results in decreased abundance of Copper], in Kidney (PMID 25382014)
- Cisplatin results in increased creatine biosynthetic process, in Serum (PMID 30452898)
- [Cisplatin results in increased creatine biosynthetic process] which results in increased abundance of Creatine, in Serum (PMID 25598344)
- Omeprazole inhibits the reaction [Cisplatin results in increased creatine biosynthetic process], in Serum (PMID 30452898)
